Reaction: Core-oligosaccharide-lipid-A min (MNXM1092728) [side 1] = Core-oligosaccharide-lipid-A min (MNXM1092728) [side 2]
Mass and charge balanced. Transport between compartments.
Compounds:
- Core-oligosaccharide-lipid-A min (MNXM1092728; biggM:colipamin)

The same reaction in each source database:
- BiGG: Core-oligosaccharide-lipid-A min [extracellular] = Core-oligosaccharide-lipid-A min [periplasm]
- BiGG: Core-oligosaccharide-lipid-A min [model boundary] = Core-oligosaccharide-lipid-A min [extracellular]

Names: Core oligosaccharide lipid A transport via vector periplasm to extracellular min; Core oligosaccharide lipid A exchange min

Source identifiers: BiGG COLIPAtexmin, BiGG EX_colipamin_e
MetaNetX MNXR155328
